pyrazolanthrone
Cricetulus griseus, Comparative Toxicogenomics Database, MeSH C432165

Interactions in context:
- pyrazolanthrone inhibits the reaction [Acrolein results in increased activity of CASP7 protein] (PMID 17196791)
- pyrazolanthrone inhibits the reaction [Acrolein results in increased cleavage of DFFA protein] (PMID 17196791)
